Notoginsenoside R1 Ameliorates Cardiac Lipotoxicity Through AMPK Signaling Pathway
Notoginsenoside R1 Ameliorates Cardiac Lipotoxicity Through AMPK Signaling Pathway. Xue Tian, et al. Front Pharmacol. 2022;13:864326. PMC8968201, F7

The potential mechanism of NGR1 in attenuating lipotoxicity through AMPK signal pathway.

Text mining of the figure suggests these Mus musculus genes: Spt, Cpt1a, Bax
